Stip1 (MGI:MGI:109130)
Organism: Mus musculus
Type: Gene Ontology causal activity model

Annotated activities:
- Stip1 acts causally upstream of or within cellular response to interleukin-7 [PMID 29581031]
- Stip1 has protein binding; input Rabl2; occurs in testis [PMID 23055941]